EC 3.1.1.13: sterol esterase (BRENDA) (part 7 of 10)

Specific activity:
- 0.00025 µmol/min/mg (female rat mutant lacking HSL activity); Rattus norvegicus [Kraemer 2002]
- 0.00032 µmol/min/mg (male rat mutant lacking HSL activity); Rattus norvegicus [Kraemer 2002]
- 0.001 µmol/min/mg; Bos taurus [Cook 1981]
- 0.001 µmol/min/mg (for neutral CEase in presence of dibutyryl-cAMP, MgATP2- and cAMP-dependent protein kinase); Oryctolagus cuniculus [Hajjar 1983]
- 0.002 µmol/min/mg; Rattus sp. [Winkler 1992]
- 0.002 µmol/min/mg (activity after 6 h in cell homogenate); Homo sapiens [Winkler 1992]
- 0.002 µmol/min/mg (in presence of inhibitor protein from macrophages); Rattus sp. [Shand 1993]
- 0.002-0.009 µmol/min/mg (activities of secreted enzyme from 0 h up to 102 h); Homo sapiens [Winkler 1992]
- 0.003 µmol/min/mg; Rattus sp., Saccharomyces cerevisiae [Shand 1993, Taketani 1981]
- 0.004 µmol/min/mg (in parenchymal cells); Rattus sp. [van Berkel 1980]
- 0.007 µmol/min/mg (whole liver homogenate); Rattus sp. [van Berkel 1980]
- 0.01 µmol/min/mg (substrate p-nitrophenyl acetate, pH 7.0, 37°C); Streptomyces sp. [Xiang 2006]
- 0.013 µmol/min/mg; Bos taurus [Thomas 1983]
- 0.016 µmol/min/mg (femal rat adrenal); Rattus norvegicus [Kraemer 2002]
- 0.018 µmol/min/mg (for p-nitrophenylacetate); Rattus sp. [Brown 1980]
- 0.024 µmol/min/mg (substrate cholesteryl stearate, pH 7.0); Pseudomonas sp. [Kontkanen 2004]
- 0.027 µmol/min/mg (in absence of taurocholic acid); Homo sapiens [Hui 1993]
- 0.028 µmol/min/mg (male rat adrenal); Rattus norvegicus [Kraemer 2002]
- 0.045 µmol/min/mg (in presence of 2 mM taurocholic acid); Homo sapiens [Hui 1993]
- 0.05 µmol/min/mg (in non-parenchymal cells); Rattus sp. [van Berkel 1980]
- 0.066 µmol/min/mg (in presence of 10 mM taurocholic acid); Homo sapiens [Hui 1993]
- 0.108 µmol/min/mg (crude extract); Trichoderma sp. [Maeda 2008]
- 0.11 µmol/min/mg (for cholesteryl oleate in monomeric enzyme); Sus scrofa [Labow 1983]
- 0.12 µmol/min/mg (substrate cholesteryl oleate, pH 7.0); Pseudomonas sp. [Kontkanen 2004]
- 0.15 µmol/min/mg; Homo sapiens [Sando 1985]
- 0.153 µmol/min/mg (in liquid crystals of cholesteryl oleate); Bos taurus [Tsujita 1993]
- 0.18 µmol/min/mg (substrate cholesteryl linoleate, pH 7.0); Pseudomonas sp. [Kontkanen 2004]
- 0.18 µmol/min/mg (substrate cholesteryl linolenate, pH 7.0); Pseudomonas sp. [Kontkanen 2004]
- 0.19 µmol/min/mg (for cholesteryl oleate in dimeric enzyme); Sus scrofa [Labow 1983]
- 0.31 µmol/min/mg (for p-nitrophenylmyristate); Rattus sp. [Brown 1980]
- 0.34 µmol/min/mg; Rattus sp., Bos taurus [Tuhackovaá 1980, Cook 1983a, Cook 1983b]
- 0.6 µmol/min/mg (culture supernatant, at pH 7.0, 37°C); Acinetobacter sp. [Du 2010]
- 0.67 µmol/min/mg (substrate p-nitrophenyl laurate, pH 7.0, 37°C); Streptomyces sp. [Xiang 2006]
- 1 µmol/min/mg; Rattus sp. [Wee 1993]
- 1.2 µmol/min/mg (substrate cholesteryl stearate, pH 7.0); Diutina rugosa [Kontkanen 2004]
- 1.23 µmol/min/mg (lipase activity in absence of sodium taurocholic acid); Bos taurus [Tanaka 1999]
- 1.98 µmol/min/mg (substrate cholesteryl stearate, pH 7.0); Chromobacterium viscosum [Kontkanen 2004]
- 11 µmol/min/mg (substrate cholesteryl linolenate, pH 7.0); Diutina rugosa [Kontkanen 2004]
- 11.8 µmol/min/mg (substrate cholesteryl acetate, pH 7.0, 37°C); Streptomyces sp. [Xiang 2006]
- 11.9 µmol/min/mg (after 18fold purification, at pH 7.0, 37°C); Acinetobacter sp. [Du 2010]
- 12.2 µmol/min/mg (for cholesteryl oleate); Sus scrofa [Rudd 1987]
- 121 µmol/min/mg (purified enzyme); Ophiostoma piceae [Calero-Rueda 2002]
- 13.4 µmol/min/mg (substrate cholesteryl palmitate, pH 7.0, 37°C); Streptomyces sp. [Xiang 2006]
- 13.4 µmol/min/mg (substrate cholesteryl stearate, pH 7.0, 37°C); Streptomyces sp. [Xiang 2006]
- 1336 µmol/min/mg (substrate 4-nitrophenyl butyrate, recombinant enzyme in the presence of 1% Genapol X-100); Ophiostoma piceae [Calero-Rueda 2009]
- 15.17 µmol/min/mg (for p-nitrophenyl acetate); Sus scrofa [Momsen 1977]
- 15.7 µmol/min/mg (esterase activity in absence of sodium taurocholic acid); Bos taurus [Tanaka 1999]
- 16.43 µmol/min/mg (for p-nitrophenyl acetate in monomeric enzyme); Sus scrofa [Labow 1983]
- 171 µmol/min/mg (substrate triolein, native enzyme in the presence of 5% Genapol X-100); Ophiostoma piceae [Calero-Rueda 2009]
- 19.5 µmol/min/mg (for p-nitrophenyl acetate); Sus scrofa [Rudd 1987]
- 2.08 µmol/min/mg (substrate p-nitrophenyl palmitate, pH 7.0, 37°C); Streptomyces sp. [Xiang 2006]
- 234.6 µmol/min/mg (lipase activity in presence of 10 mM sodium taurocholic acid); Homo sapiens [Tanaka 1999]
- 25.93 µmol/min/mg (for p-nitrophenyl acetate in dimeric enzyme); Sus scrofa [Labow 1983]
- 3.1 µmol/min/mg (substrate cholesteryl palmitate, pH 7.0); Pseudomonas sp. [Kontkanen 2004]
- 31.1 µmol/min/mg (after 288fold purification); Trichoderma sp. [Maeda 2008]
- 319 µmol/min/mg (substrate cholesteryl oleate, recombinant enzyme in the presence of 5% Genapol X-100); Ophiostoma piceae [Calero-Rueda 2009]
- 32.5 µmol/min/mg (substrate cholesteryl linoleate, pH 7.0, 37°C); Streptomyces griseus [Xiang 2007]
- 33 µmol/min/mg (substrate cholesteryl linoleate, pH 7.0, 37°C); Streptomyces avermitilis [Xiang 2007]
- 333 µmol/min/mg (for tributyrin); Sus scrofa [Rudd 1987]
- 4.6 µmol/min/mg (substrate cholesteryl linoleate, pH 7.0); Chromobacterium viscosum [Kontkanen 2004]
- 4.6 µmol/min/mg (substrate cholesteryl linolenate, pH 7.0); Chromobacterium viscosum [Kontkanen 2004]
- 4.8 µmol/min/mg (substrate cholesteryl oleate, pH 7.0); Chromobacterium viscosum [Kontkanen 2004]
- 4.97 µmol/min/mg (substrate p-nitrophenyl myristate, pH 7.0, 37°C); Streptomyces sp. [Xiang 2006]
- 41 µmol/min/mg (substrate cholesteryl myristate, pH 7.0, 37°C); Streptomyces sp. [Xiang 2006]
- 42.5 µmol/min/mg (for cholesteryl oleate); Sus scrofa [Momsen 1977]
- 43.5 µmol/min/mg (purified by standard chromatography techniques); Rattus sp. [Gallo 1981]
- 449.7 µmol/min/mg (substrate 4-nitrophenyl butyrate, native enzyme in the presence of 1% Genapol X-100); Ophiostoma piceae [Calero-Rueda 2009]
- 47.7 µmol/min/mg (esterase activity in absence of sodium taurocholic acid); Homo sapiens [Tanaka 1999]
- 5 µmol/min/mg (substrate cholesteryl palmitate, pH 7.0); Diutina rugosa [Kontkanen 2004]
- 5.1 µmol/min/mg (pH 7.0, 37°C); Burkholderia cepacia [Takeda 2006]
- 51.6 µmol/min/mg (esterase activity in presence of 10 mM sodium taurocholic acid); Bos taurus [Tanaka 1999]
- 51.6 µmol/min/mg (lipase activity in presence of 10 mM sodium taurocolic acid); Bos taurus [Tanaka 1999]
- 53.3 µmol/min/mg (for high-molecular weight form); Sus scrofa [Rudd 1987]
- 6.9 µmol/min/mg (substrate cholesteryl linoleate, pH 7.0); Diutina rugosa [Kontkanen 2004]
- 60.5 µmol/min/mg (for low-molecular weight form); Sus scrofa [Rudd 1987]
- 698.1 µmol/min/mg (substrate triolein, recombinant enzyme in the presence of 5% Genapol X-100); Ophiostoma piceae [Calero-Rueda 2009]
- 7 µmol/min/mg (substrate cholesteryl oleate, pH 7.0); Diutina rugosa [Kontkanen 2004]
- 7.8 µmol/min/mg (substrate cholesteryl palmitate, pH 7.0); Chromobacterium viscosum [Kontkanen 2004]
- 78.8 µmol/min/mg (substrate cholesteryl linoleate, pH 7.0, 37°C); Streptomyces sp. [Xiang 2006]
- 79.84 µmol/min/mg (substrate cholesteryl oleate, native enzyme in the presence of 5% Genapol X-100); Ophiostoma piceae [Calero-Rueda 2009]
- 8.5 µmol/min/mg (purified enzyme); Pseudomonas aeruginosa [Sugihara 2002]
- 9.01 µmol/min/mg; Fusarium oxysporum [Okawa 1977]
- 9.5 µmol/min/mg (purified by affinity chromatography); Rattus sp. [Gallo 1981]
- 98.1 µmol/min/mg (esterase activity in presence of 10 mM sodium taurocholic acid); Homo sapiens [Tanaka 1999]

Function:
- malfunction (enzyme inhibition has a hypocholesterolaemic effect. Inhibition of the enzyme by bitter melon aqueous extract can play a role in decreased intestinal cholesterol absorption, and micelle formation); Homo sapiens [Su 2016]
- malfunction (hormone-sensitive lipase deficiency remarkably reduces the neutral cholesterol ester hydrolase activity in adrenal glands. Abrogation of neutral cholesterol ester hydrolytic activity causes adrenal enlargement); Mus musculus [Ohta 2011]
- malfunction (neutral cholesterol ester hydrolase 1/hormone-sensitive lipase-deficient mice develop atherosclerosis faster than the control and single deficient bone marrow recipients); Mus musculus [Sekiya 2011]
- physiological function (NCEH hydrolyzes cholesterol ester to deliver cholesterol for efflux out of the macrophage cells); Homo sapiens [Igarashi 2010b]
- physiological function (Nceh1 is involved in the adrenal cholesterol metabolism, and the cholesterol ester hydrolytic activity in adrenal glands is associated with the organ enlargement); Mus musculus [Ohta 2011]
- physiological function (cholesterol esterase is involved in the regulation of plasma cholesterol level); Homo sapiens [John 2014]
- physiological function (neutral cholesterol ester hydrolase 1 protects against foam cell formation and atherosclerosis); Mus musculus, Homo sapiens [Sekiya 2011]
- physiological function (neutral cholesterol ester hydrolase1 is expressed in human atheromatous lesions, where it plays a critical role in the hydrolysis of cholesterol ester in human macrophage foam cells, thereby contributing to the initial part of reverse cholesterol transport in human atherosclerosis); Homo sapiens [Igarashi 2010a]
- physiological function (the enzyme plays a dominant role over hormone-sensitive lipase in the hydrolysis of cholesteryl ester and subsequent cholesterol efflux in mouse peritoneal macrophages); Mus musculus [Sakai 2014]

Expression:
- enzyme activity is not increased by overexpression of Ces3; Mus musculus [Sakai 2014]
- hormone-sensitive lipase inhibition does not decrease neutral cholesterol ester hydrolase 1 activity; Homo sapiens [Igarashi 2010a]
- up-regulated (NCEH1 becomes up-regulated during macrophage differentiation); Mus musculus, Homo sapiens [Sekiya 2011]
- up-regulated (enzyme activity is increased 24.9fold by overexpression of hormone-sensitive lipase); Mus musculus [Sakai 2014]
- up-regulated (monocyte-derived macrophages show a robust increase in neutral cholesterol ester hydrolase activity during the differentiation from monocytes up to day 8 (14.9fold). Treatment by macrophage colony-stimulating factor and granulocyte/macrophage colony-stimulating factor increases the amounts of NCEH1 protein 2.4fold and 3.5fold, repsectively); Homo sapiens [Igarashi 2010a]

Localisation:
- cytosol; Rattus sp., Oryctolagus cuniculus, Bos taurus, Rattus norvegicus, Mus musculus [Natarajan 1996, Jamry 1995, Wee 1993, Tuhackovaá 1980, Cook 1983a, Hajjar 1983, Milad-Kodsi 2005, Ohta 2011]
- cytosol (low activity); Rattus norvegicus [Kraemer 2002]
- cytosol (redistribution of enzyme from cytosol to lipid droplets upon lipid loading of THP-1 macrophages. Enzyme associates with mixed as well as triacylglycerol depleted droplets, enzyme activity is 2.5fold higher with mixed droplets); Homo sapiens [Zhao 2005]
- endoplasmic reticulum; Mus musculus, Homo sapiens [Fresnedo 2001, Sekiya 2011, Igarashi 2010b]
- extracellular; Homo sapiens, Sus scrofa, Ophiostoma piceae [Tanaka 1999, Winkler 1992, Labow 1983, Hui 1993, Calero-Rueda 2002, Walters 2001]
- intracellular; Sus scrofa [Labow 1983]
- lipid droplet (redistribution of enzyme from cytosol to lipid droplets upon lipid loading of THP-1 macrophages. Enzyme associates with mixed as well as triacylglycerol depleted droplets, enzyme activity is 2.5fold higher with mixed droplets); Homo sapiens [Zhao 2005]
- lipid particle (cholesteryl ester rich droplet); Oryctolagus cuniculus [Hajjar 1983]
- lysosome; Oryctolagus cuniculus, Rattus sp., Mus musculus, Homo sapiens [Imanaka 1984, Tanaka 1992, Brown 1980, Slotte 1986, Leaver 1981, Qu 2009, Du 2008]
- membrane; Saccharomyces cerevisiae [Taketani 1981]
- membrane (NCEH is a single-membrane-spanning type II membrane protein); Homo sapiens [Igarashi 2010b]
- membrane (integral membrane protein); Saccharomyces cerevisiae [Koeffel 2005]
- membrane (transmembrane protein); Mus musculus, Homo sapiens [Sekiya 2011]
- microsome; Rattus sp., Mus musculus, Homo sapiens, Rattus norvegicus [Natarajan 1996, Shand 1995, Shand 1993, Shand 1992, Fresnedo 2001, Okazaki 2008, Ohta 2011]
- microsome (main activity); Rattus norvegicus [Kraemer 2002]
- mitochondrion (low activity); Rattus norvegicus [Kraemer 2002]
- nucleus (low activity); Rattus norvegicus [Kraemer 2002]
- plasma membrane; Saccharomyces cerevisiae [Mullner 2005]

Source tissue:
- no activity in nonparenchymal cells, no immunodetectable enzyme in microsomes of adrenal gland, ovary, testis, pancreas, intestine, white adipo tissue, mammary gland, lung, spleen, brain, aorta, and macrophage; Rattus norvegicus [Fresnedo 2001]
- adipose tissue; Bos taurus [Tsujita 1993]
- adrenal cortex; Bos taurus [Cook 1981]
- adrenal gland; Rattus sp., Rattus norvegicus, Mus musculus [Durham 1984, Kraemer 2002, Ohta 2011, Sekiya 2011]
- aorta; Oryctolagus cuniculus [Hajjar 1983]
- brain; Mus musculus [Ohta 2011, Sekiya 2011]
- cell culture; Saccharomyces cerevisiae, Fusarium oxysporum [Taketani 1981, Okawa 1977]
- commercial preparation; Limtongozyma cylindracea, Bos taurus, Sus scrofa, Homo sapiens, Mus musculus [Pletnev 2003, Malik 2002, Aggarwal 2016, Dato 2018]
- commercial preparation (various commercial preparations from pancreas and pure enzyme); Sus scrofa [Walters 2001]
- corpus luteum; Bos taurus, Rattus sp. [Cook 1983a, Cook 1983b, Leaver 1981]
- culture fluid; Burkholderia cepacia, Streptomyces sp. [Takeda 2006, Xiang 2006]
- fibroblast; Homo sapiens [Slotte 1986, Sando 1985]
- foam cell; Mus musculus, Homo sapiens [Sekiya 2011]
- heart; Mus musculus [Ohta 2011, Sekiya 2011]
- HEK-293 cell; Homo sapiens [Igarashi 2010b]
- HeLa cell; Homo sapiens [Igarashi 2010b]
- Hep-G2 cell; Homo sapiens [Fresnedo 2001]
- hepatocyte; Mus musculus, Homo sapiens, Rattus norvegicus [Fresnedo 2001]
- intestine; Mesocricetus auratus [Heidrich 2004]
- kidney; Mus musculus [Ohta 2011]
- kidney (expressed at high levels in kidney); Homo sapiens, Mus musculus [Okazaki 2008]
- kidney (most abundant expression in kidney); Mus musculus [Sekiya 2011]
- Leydig cell (temperature-stabile enzyme enriched); Rattus sp. [Durham 1984]
- liver; Oryctolagus cuniculus, Rattus sp., Homo sapiens, Mus musculus, Rattus norvegicus [Imanaka 1984, Natarajan 1996, Shand 1995, Tanaka 1992, Winkler 1992, Tuhackovaá 1980, Brown 1980, Slotte 1986, Durham 1984, Fresnedo 2001, Milad-Kodsi 2005, Ohta 2011, Igarashi 2010a, Sekiya 2011]
- liver (hepatoma cells Fu5AH); Rattus sp. [Harrison 1990]
- liver (hepatoma cells HepG2); Homo sapiens [Winkler 1992]
- lymphoid tissue; Homo sapiens [Negre 1987]
- macrophage; Homo sapiens [Zhao 2005, Zhao 2007a, Zhao 2007b, Igarashi 2010b]
- macrophage (J774 A.1 cells); Mus musculus [Tomita 1996]
- macrophage (NCEH1 is expressed in CD68-positive macrophage foam cells of human atherosclerotic lesions); Homo sapiens [Igarashi 2010a]
- macrophage (expressed at high levels in macrophages); Homo sapiens [Okazaki 2008]
- macrophage (expressed at high levels in peritoneal macrophages); Mus musculus [Okazaki 2008]
- macrophage (highly expressed in macrophages); Mus musculus, Homo sapiens [Sekiya 2011]
- mammary gland; Rattus sp. [Shand 1995, Shand 1993, Shand 1992, van Berkel 1980]
- midgut; Oncorhynchus mykiss, Salmo salar [Bogevik 2008]
- milk; Homo sapiens [Tanaka 1999, Hui 1993]
- monocyte; Homo sapiens [Igarashi 2010a]
- mycelium; Ophiostoma piceae [Calero-Rueda 2002]
- pancreas; Bos taurus, Sus scrofa, Rattus sp., Oryctolagus cuniculus, Mesocricetus auratus, Homo sapiens, Mus musculus [Tanaka 1999, Feaster 1996, Jamry 1995, DiPersio 1992, Feaster 1997, Stout 1985, Labow 1983, Durham 1984, Rudd 1987, Gallo 1981, Momsen 1977, Hyun 1972, Teale 1972, Hui 1993, Stoddard Hatch 2002, Lin 2000, Malik 2002, Heidrich 2004, Pietsch 2002, Walters 2001, Zschornig 2005, Heynekamp 2008, Chiou 2008, Saito 2010, John 2011]
- pancreas; further papers [Brown 2010, Wei 2014, John 2014, Aggarwal 2016, Singh 2017, Dato 2018, Su 2016, Singh 2018]
- parenchyma; Rattus sp. [van Berkel 1980]
- peritoneal macrophage; Mus musculus [Sakai 2014]
- Sertoli cell (temperature-labile enzyme enriched); Rattus sp. [Durham 1984]
- spleen; Mus musculus [Qu 2009]
- testis; Bos taurus [Thomas 1983]
- testis (exclusively localized); Rattus sp. [Wee 1993]
- testis (temperature-labile enzyme exclusively localized); Rattus sp. [Durham 1984]
- THP-1 cell; Homo sapiens [Igarashi 2010a]
- thymus; Mus musculus [Qu 2009]
- U-937 cell; Homo sapiens [Igarashi 2010a]
- white adipose tissue; Mus musculus, Homo sapiens [Ohta 2011, Igarashi 2010a]

References:
[Imanaka 1984] Imanaka, T.; Amanuma-Muto, K.; Ohkuma, S.; Takano, T. Characterization of lysosomal acid lipase purified from rabbit liver (1984), J. Biochem., 96, 1089-1101.
[Tanaka 1999] Tanaka, H.; Mierau, I.; Ito, F. Purification and characterization of bovine pancreatic bile salt-activated lipase (1999), J. Biochem., 125, 883-890.
[Feaster 1996] Feaster, S.R.; Lee, K.; Baker, N.; Hui, D.Y.; Quinn, D.M. Molecular recognition by cholesterol esterase of active site ligands: structure-reactivity effects for inhibition by aryl carbamates and subsequent carbamylenzyme turnover (1996), Biochemistry, 35, 16723-16734.
[Natarajan 1996] Natarajan, R.; Ghosh, S.; McLean Grogan, W. Catalytic properties of the purified rat hepatic cytosolic cholesteryl ester hydrolase (1996), Biochem. Biophys. Res. Commun., 225, 413-419.
[Jamry 1995] Jamry, W.; Sasser, T.; Vijaya Kumar, B. Purification and identification of two distinct isoforms of rabbit pancreatic cholesterol esterase (1995), Int. J. Biochem. Cell Biol., 27, 415-423.
[Shand 1995] Shand, J.H.; West, D.W. Inhibition of neutral cholesteryl ester hydrolase by the glycolytic enzyme enolase. Is this a secondary function of enolase? (1995), Lipids, 30, 763-770.
[Shand 1993] Shand, J.H.; Crilly, P.J.; West, D.W. Inhibition of neutral cholesteryl ester hydrolase by a naturally occuring cytosolic protein in macrophages (1993), FEBS Lett., 321, 132-134.
[Wee 1993] Wee, S.; McLean Grogan, W. Testicular temperature-labile cholesteryl ester hydrolase (1993), J. Biol. Chem., 268, 8158-8163.
[Tsujita 1993] Tsujita,T.; Okuda, H. Hydrolysis of cholesteryl oleate liquid crystals by hormon-sensitive lipase (1993), J. Biochem., 113, 264-269.
[Tanaka 1992] Tanaka, M.; Lio, T.; Tabata, T. Properties of an albumin inhibiting lysosomal acid cholesteryl ester hydrolase in rat liver (1992), Chem. Pharm. Bull., 40, 971-975.
[Tomita 1996] Tomita, T.; Sawamura, F.; Uetsuka, R.; Chiba, T.; Miura, S.; Ikeda, M.; Tomita, I. Inhibition of cholesterylester accumulation by 17beta-estradiol in macrophages through activation of neutral cholesterol esterase (1996), Biochim. Biophys. Acta, 1300, 210-218.
[Shand 1992] Shand, J.H.; West, D.W. The inhibition of neutral cholesteryl ester hydrolase by a cytosolic protein factor in female rat liver: The influence of varying hormonal and nutritional conditions on the inhibitory activity (1992), Lipids, 27, 413-417.
[DiPersio 1992] DiPersio, L.P.; Kissel, J.A.; Hui, D.Y. Purification of pancreatic cholesterol esterase expressed in recombinant baculovirus-infected Sf9 cells (1992), Protein Expr. Purif., 3, 114-120.
[Winkler 1992] Winkler, K.E.; Harrison, E.H.; Marsh, J.B.; Glick, J.M. Characterization of a bile salt-dependent cholesteryl ester hydrolase activity secreted from HepG2 cells (1992), Biochim. Biophys. Acta, 1126, 151-158.
[Harrison 1990] Harrison, E.H.; Bernard, D.W.; Scholm, P.; Quinn, D.M.; Rothblat, G.H.; Glick, J.M. Inhibitors of neutral cholesteryl ester hydrolase (1990), J. Lipid Res., 31, 2187-2193.
[Negre 1987] Negre, A.; Salvayre, R.; Rogalle, P.; Dang, Q.Q.; Douste-Blazy, L. Acyl-chain specificity and properties of cholesterol esterases from normal and Wolman lymphoid cell lines (1987), Biochim. Biophys. Acta, 918, 76-82.
[Tuhackovaá 1980] Tuhackovaá, Z.; Kriz, O.; Hradec, J. Purification and some properties of a cholesterol esterase from rat liver (1980), Biochim. Biophys. Acta, 617, 439-445.
[Brown 1980] Brown, W.J.; Sgoutas, D.S. Purification of rat liver lysosomal cholesteryl ester hydrolase (1980), Biochim. Biophys. Acta, 617, 305-317.
[Slotte 1986] Slotte, J.P.; Ekman, S. Synthesis and hydrolysis of cholesteryl esters by isolated rat-liver lysosomes and cell-free extracts of human lung fibroblasts (1986), Biochim. Biophys. Acta, 879, 221-228.
[Sando 1985] Sando, G.N.; Rosenbaum, L.M. Human lysosomal acid lipase/cholesteryl ester hydrolase. Purification and properties of the form secreted by fibroblasts in microcarrier culture (1985), J. Biol. Chem., 260, 15186-15193.
[Feaster 1997] Feaster, S.R.; Quinn, D.M. Mechanism-based inhibitors of mammalian cholesterol esterase (1997), Methods Enzymol., 286, 231-252.
[Stout 1985] Stout, J.S.; Sutton, L.D.; Quinn, D.M. Acylenzyme mechanism and solvent isotope effects for cholesterol esterase-catalyzed hydrolysis of p-nitrophenyl butyrate (1985), Biochim. Biophys. Acta, 837, 6-12.
[Labow 1983] Labow, R.S.; Adams, K.A.H.; Lynn, K.R. Porcine cholesterol esterase, a multiform enzyme (1983), Biochim. Biophys. Acta, 749, 32-41.
[Durham 1984] Durham, L.A.; McLean Grogan, W. Characterization of multiple forms of cholesteryl ester hydrolase in the rat testis (1984), J. Biol. Chem., 259, 7433-7438.
[Cook 1983a] Cook, K.G.; Colbran, R.J.; Snee, J.; Yeaman, S.J. Cytosolic cholesterol ester hydrolase from bovine corpus luteum. Its purification, identification, and relationship to hormone-sensitive lipase (1983), Biochim. Biophys. Acta, 752, 46-53.
[Hajjar 1983] Hajjar, D.P.; Minick, C.R.; Fowler, S. Arterial neutral cholesteryl esterase. A hormone-sensitive enzyme distinct from lysosomal cholesteryl esterase (1983), J. Biol. Chem., 258, 192-198.
[Thomas 1983] Thomas, D.G.; Yeaman, S.J. Partial purification and characterization of bovine testicular cholesteryl ester hydrolase (1983), Biochem. Soc. Trans., 11, 704.
[Cook 1983b] Cook, K.G.; Colbran, R.J.; Yeaman, S.J. The identity of the cholesteryl ester hydrolase of bovine corpus luteum (1983), Biochem. Soc. Trans., 11, 703.
[Rudd 1987] Rudd, E.A.; Mizuno, N.K.; Brockman, H.L. Isolation of two forms of carboxylester lipase (cholesterol esterase) from porcine pancreas (1987), Biochim. Biophys. Acta, 918, 106-114.
[Leaver 1981] Leaver, H.A.; Boyd, G.S. Evidence for two particulate cholesterol ester hydrolase enzymes in rat corpus luteum (1981), J. Steroid Biochem., 14, 1379-1380.
[Cook 1981] Cook, K.G.; Lee, F.T.; Yeaman, S.J. Hormone-sensitive cholesterol ester hydrolase of bovine adrenal cortex: identification of the enzyme protein (1981), FEBS Lett., 132, 10-14.
[Gallo 1981] Gallo, L.L. Sterol ester hydrolase from rat pancreas (1981), Methods Enzymol., 71, 664-674.
[Taketani 1981] Taketani, S.; Nishino, T.; Katsuki, H. Purification and properties of sterol-ester hydrolase from Saccharomyces cerevisiae (1981), J. Biochem., 89, 1667-1673.
[Momsen 1977] Momsen, W.E.; Brockman, H.L. Purification and characterization of cholesterol esterase from porcine pancreas (1977), Biochim. Biophys. Acta, 486, 103-113.
[Okawa 1977] Okawa, Y.; Yamaguchi, T. Studies on sterol-ester hydrolase from Fusarium oxysporum. I. Partial purification and properties (1977), J. Biochem., 81, 1209-1215.
[Hyun 1972] Hyun, J.; Treadwell, C.R.; Vahouny, G.V. Pancreatic juice cholesterol esterase. Studies on molecular weight and bile salt-induced polymerization (1972), Arch. Biochem. Biophys., 152, 233-242.
[Teale 1972] Teale, J.D.; Davies, T.; Hall, D.A. High and low molecular weight forms of pancreatic cholesterol esterase (1972), Biochem. Biophys. Res. Commun., 47, 234-243.
[van Berkel 1980] van Berkel, T.J.C.; Vaandrager H.; Kruijt, J.K.; Koster, J.F. Characteristics of acid lipase and acid cholesteryl esterase activity in parenchymal and non-parenchymal rat liver cells (1980), Biochim. Biophys. Acta, 617, 446-457.
[Hui 1993] Hui, D.Y.; Hayakawa, K.; Oizum, J. Lipoamidase activity in normal and mutagenized pancreatic cholesterol esterase (bile salt-stimulated lipase) (1993), Biochem. J., 291, 65-69.
[Pletnev 2003] Pletnev, V.; Addlagatta, A.; Wawrzak, Z.; Duax, W. Three-dimensional structure of homodimeric cholesterol esterase-ligand complex at 1.4 A resolution (2003), Acta Crystallogr. Sect. D, 59, 50-56.
[Stoddard Hatch 2002] Stoddard Hatch, M.; Brown, W.M.; Deck, J.A.; Hunsaker, L.A.; Deck, L.M.; Vander Jagt, D.L. Inhibition of yeast lipase (CRL1) and cholesterol esterase (CRL3) by 6-chloro-2-pyrones: comparison with porcine cholesterol esterase (2002), Biochim. Biophys. Acta, 1596, 381-391.
[Calero-Rueda 2002] Calero-Rueda, O.; Plou, F.J.; Ballesteros, A.; Martinez, A.T.; Martinez, M.J. Production, isolation and characterization of a sterol esterase from Ophiostoma piceae (2002), Biochim. Biophys. Acta, 1599, 28-35.
[Lin 2000] Lin, G.; Liao, W.C.; Chiou, S.Y. Quantitative structure-activity relationships for the pre-steady-state inhibition of cholesterol esterase by 4-nitrophenyl-N-substituted carbamates (2000), Bioorg. Med. Chem., 8, 2601-2607.
[Sugihara 2002] Sugihara, A.; Shimada, Y.; Nomura, A.; Terai, T.; Imayasu, M.; Nagai, Y.; Nagao, T.; Watanabe, Y.; Tominaga, Y. Purification and characterization of a novel cholesterol esterase from Pseudomonas aeruginosa, with its application to cleaning lipid-stained contact lenses (2002), Biosci. Biotechnol. Biochem., 66, 2347-2355.
[Malik 2002] Malik, V.; Pundir, C.S. Determination of total cholesterol in serum by cholesterol esterase and cholesterol oxidase immobilized and co-immobilized on to arylamine glass (2002), Biotechnol. Appl. Biochem., 35, 191-197.
[Heidrich 2004] Heidrich, J.E.; Contos, L.M.; Hunsaker, L.A.; Deck, L.M.; Vander Jagt, D.L. Inhibition of pancreatic cholesterol esterase reduces cholesterol absorption in the hamster (2004), BMC Pharmacol., 4, 5.
[Kraemer 2002] Kraemer, F.B.; Shen, W.J.; Natu, V.; Patel, S.; Osuga, J.; Ishibashi, S.; Azhar, S. Adrenal neutral cholesteryl ester hydrolase: identification, subcellular distribution, and sex differences (2002), Endocrinology, 143, 801-806.
[Fresnedo 2001] Fresnedo, O.; De Heredia, M.L.; Martinez, M.J.; Cristobal, S.; Rejas, M.T.; Cuezva, J.M.; Ochoa, B. Immunolocalization of a novel cholesteryl ester hydrolase in the endoplasmic reticulum of murine and human hepatocytes (2001), Hepatology, 33, 662-667.
[Pietsch 2002] Pietsch, M.; Gutschow, M. Alternate substrate inhibition of cholesterol esterase by thieno[2,3-d][1,3]oxazin-4-ones (2002), J. Biol. Chem., 277, 24006-24013.
[Walters 2001] Walters, M.P.; Conway, S.P. Cholesterol esterase activities in commercial pancreatic enzyme preparations and implications for use in pancreatic insufficient cystic fibrosis (2001), J. Clin. Pharm. Ther., 26, 425-431.
[Milad-Kodsi 2005] Milad-Kodsi, E.; Langston, T.B.; Gergis, M.R.; Grogan, W.M. Acidic residues emulate a phosphorylation switch to enhance the activity of rat hepatic neutral cytosolic cholesterol esterase (2005), Biochim. Biophys. Acta, 1734, 62-73.
[Takeda 2006] Takeda, Y.; Aono, R.; Doukyu, N. Purification, characterization, and molecular cloning of organic-solvent-tolerant cholesterol esterase from cyclohexane-tolerant Burkholderia cepacia strain ST-200 (2006), Extremophiles, 10, 269-177.
[Mullner 2005] Mullner, H.; Deutsch, G.; Leitner, E.; Ingolic, E.; Daum, G. YEH2/YLR020c encodes a novel steryl ester hydrolase of the yeast Saccharomyces cerevisiae (2005), J. Biol. Chem., 280, 13321-13328.
[Xiang 2006] Xiang, H.; Takaya, N.; Hoshino, T. Novel cholesterol esterase secreted by Streptomyces persists during aqueous long-term storage (2006), J. Biosci. Bioeng., 101, 19-25.
[Kontkanen 2004] Kontkanen, H.; Tenkanen, M.; Fagerstrom, R.; Reinikainen, T. Characterisation of steryl esterase activities in commercial lipase preparations (2004), J. Biotechnol., 108, 51-59.
[Zhao 2005] Zhao, B.; Fisher, B.J.; St Clair, R.W.; Rudel, L.L.; Ghosh, S. Redistribution of macrophage cholesteryl ester hydrolase from cytoplasm to lipid droplets upon lipid loading (2005), J. Lipid Res., 46, 2114-2121.
[Zschornig 2005] Zschornig, O.; Pietsch, M.; Suss, R.; Schiller, J.; Gutschow, M. Cholesterol esterase action on human high density lipoproteins and inhibition studies: detection by MALDI-TOF MS (2005), J. Lipid Res., 46, 803-811.
[Koeffel 2005] Koeffel, R.; Tiwari, R.; Falquet, L.; Schneiter, R. The Saccharomyces cerevisiae YLL012/YEH1, YLR020/YEH2, and TGL1 genes encode a novel family of membrane-anchored lipases that are required for steryl ester hydrolysis (2005), Mol. Cell. Biol., 25, 1655-1668.
[Zhao 2007a] Zhao, B.; Song, J.; St Clair, R.W.; Ghosh, S. Stable overexpression of human macrophage cholesteryl ester hydrolase results in enhanced free cholesterol efflux from human THP1 macrophages (2007), Am. J. Physiol. Cell Physiol., 292, C405-C412.
[Xiang 2007] Xiang, H.; Masuo, S.; Hoshino, T.; Takaya, N. Novel family of cholesterol esterases produced by actinomycetes bacteria (2007), Biochim. Biophys. Acta, 1774, 112-120.
[Zhao 2007b] Zhao, B.; Song, J.; Chow, W.N.; St Clair, R.W.; Rudel, L.L.; Ghosh, S. Macrophage-specific transgenic expression of cholesteryl ester hydrolase significantly reduces atherosclerosis and lesion necrosis in Ldlr mice (2007), J. Clin. Invest., 117, 2983-2992.
[Qu 2009] Qu, P.; Du, H.; Wilkes, D.S.; Yan, C. Critical roles of lysosomal acid lipase in T cell development and function (2009), Am. J. Pathol., 174, 944-956.
[Bogevik 2008] Bogevik, A.S.; Tocher, D.R.; Waagboe, R.; Olsen, R.E. Triacylglycerol-, wax ester- and sterol ester-hydrolases in midgut of Atlantic salmon (Salmo salar) (2008), Aquac. Nutr., 14, 93-98.
[Heynekamp 2008] Heynekamp, J.J.; Hunsaker, L.A.; Vander Jagt, T.A.; Royer, R.E.; Deck, L.M.; Vander Jagt, D.L. Isocoumarin-based inhibitors of pancreatic cholesterol esterase (2008), Bioorg. Med. Chem., 16, 5285-5294.
[Okazaki 2008] Okazaki, H.; Igarashi, M.; Nishi, M.; Sekiya, M.; Tajima, M.; Takase, S.; Takanashi, M.; Ohta, K.; Tamura, Y.; Okazaki, S.; Yahagi, N.; Ohashi, K.; Amemiya-Kudo, M.; Nakagawa, Y.; Nagai, R.; Kadowaki, T.; Osuga, J.; Ishibashi, S. Identification of neutral cholesterol ester hydrolase, a key enzyme removing cholesterol from macrophages (2008), J. Biol. Chem., 283, 33357-33364.
[Maeda 2008] Maeda, A.; Mizuno, T.; Bunya, M.; Sugihara, S.; Nakayama, D.; Tsunasawa, S.; Hirota, Y.; Sugihara, A. Characterization of novel cholesterol esterase from Trichoderma sp. AS59 with high ability to synthesize steryl esters (2008), J. Biosci. Bioeng., 105, 341-349.
[Du 2008] Du, H.; Cameron, T.L.; Garger, S.J.; Pogue, G.P.; Hamm, L.A.; White, E.; Hanley, K.M.; Grabowski, G.A. Wolman disease/cholesteryl ester storage disease: efficacy of plant-produced human lysosomal acid lipase in mice (2008), J. Lipid Res., 49, 1646-1657.
[Chiou 2008] Chiou, S.Y.; Lin, M.C.; Hwang, M.T.; Chang, H.G.; Lin, G. Benzene-di-N-substituted carbamates as conformationally constrained substrate analogs of cholesterol esterase (2008), Protein J., 27, 276-282.
[Calero-Rueda 2009] Calero-Rueda, O.; Barba, V.; Rodriguez, E.; Plou, F.; Martinez, A.T.; Martinez, M.J. Study of a sterol esterase secreted by Ophiostoma piceae: sequence, model and biochemical properties (2009), Biochim. Biophys. Acta, 1794, 1099-1106.
[Ohta 2011] Ohta, K.; Sekiya, M.; Uozaki, H.; Igarashi, M.; Takase, S.; Kumagai, M.; Takanashi, M.; Takeuchi, Y.; Izumida, Y.; Kubota, M.; Nishi, M.; Okazaki, H.; Iizuka, Y.; Yahagi, N.; Yagyu, H.; Fukayama, M.; Kadowaki, T.; Ohashi, K.; Ishibashi, S.; Osuga, J. Abrogation of neutral cholesterol ester hydrolytic activity causes adrenal enlargement (2011), Biochem. Biophys. Res. Commun., 404, 254-260.
[Saito 2010] Saito, T.; Hong, P.; Tanabe, R.; Nagai, K.; Kato, K. Enzymatic hydrolysis of structurally diverse phthalic acid esters by porcine and bovine pancreatic cholesterol esterases (2010), Chemosphere, 81, 1544-1548.
[Igarashi 2010a] Igarashi, M.; Osuga, J.; Uozaki, H.; Sekiya, M.; Nagashima, S.; Takahashi, M.; Takase, S.; Takanashi, M.; Li, Y.; Ohta, K.; Kumagai, M.; Nishi, M.; Hosokawa, M.; Fledelius, C.; Jacobsen, P.; Yagyu, H.; Fukayama, M.; Nagai, R.; Kadowaki, T.; Ohashi, K.; Ishibashi, S. The critical role of neutral cholesterol ester hydrolase 1 in cholesterol removal from human macrophages (2010), Circ. Res., 107, 1387-1395.
[Sekiya 2011] Sekiya, M.; Osuga, J.; Igarashi, M.; Okazaki, H.; Ishibashi, S. The role of neutral cholesterol ester hydrolysis in macrophage foam cells (2011), J. Artheroscler. Thromb., 18, 359-364.
[Du 2010] Du, L.; Huo, Y.; Ge, F.; Yu, J.; Li, W.; Cheng, G.; Yong, B.; Zeng, L.; Huang, M. Purification and characterization of novel extracellular cholesterol esterase from Acinetobacter sp. (2010), J. Basic Microbiol., 50 Suppl 1, S30-S36.
[John 2011] John, S.; Thangapandian, S.; Sakkiah, S.; Lee, K.W. Discovery of potential pancreatic cholesterol esterase inhibitors using pharmacophore modelling, virtual screening, and optimization studies (2011), J. Enzyme Inhib. Med. Chem., 26, 535-545.
[Igarashi 2010b] Igarashi, M.; Osuga, J.; Isshiki, M.; Sekiya, M.; Okazaki, H.; Takase, S.; Takanashi, M.; Ohta, K.; Kumagai, M.; Nishi, M.; Fujita, T.; Nagai, R.; Kadowaki, T.; Ishibashi, S. Targeting of neutral cholesterol ester hydrolase to the endoplasmic reticulum via its N-terminal sequence (2010), J. Lipid Res., 51, 274-285.
[Brown 2010] Brown, A.; Hang, J.; Dussault, P.; Carr, T. Plant sterol and stanol substrate specificity of pancreatic cholesterol esterase (2010), J. Nutr. Biochem., 21, 736-740.
[Wei 2014] Wei, Y.; Peng, A.Y.; Wang, B.; Ma, L.; Peng, G.; Du, Y.; Tang, J. Synthesis and biological evaluation of phosphorylated flavonoids as potent and selective inhibitors of cholesterol esterase (2014), Eur. J. Med. Chem., 74, 751-758.
[Sakai 2014] Sakai, K.; Igarashi, M.; Yamamuro, D.; Ohshiro, T.; Nagashima, S.; Takahashi, M.; Enkhtuvshin, B.; Sekiya, M.; Okazak, H.; Osuga, J.I.; Ishibashi, S. Critical role of neutral cholesteryl ester hydrolase 1 in cholesteryl ester hydrolysis in murine macrophages (2014), J. Lipid Res., 55, 2033-2040.
[John 2014] John, S.; Thangapandian, S.; Lazar, P.; Son, M.; Park, C.; Lee, K.W. New insights in the activation of human cholesterol esterase to design potent anti-cholesterol drugs (2014), Mol. Divers., 18, 119-131.
[Aggarwal 2016] Aggarwal, V.; Malik, J.; Prashant, A.; Jaiwal, P.K.; Pundir, C.S. Amperometric determination of serum total cholesterol with nanoparticles of cholesterol esterase and cholesterol oxidase (2016), Anal. Biochem., 500, 6-11 .
[Singh 2017] Singh, H.; Singh, J.V.; Gupta, M.K.; Singh, P.; Sharma, S.; Nepali, K.; Bedi, P.M.S. Benzoflavones as cholesterol esterase inhibitors Synthesis, biological evaluation and docking studies (2017), Bioorg. Med. Chem. Lett., 27, 850-854 .
[Dato 2018] Dato, F.M.; Sheikh, M.; Uhl, R.Z.; Schueller, A.W.; Steinkrueger, M.; Koch, P.; Neudoerfl, J.M.; Guetschow, M.; Goldfuss, B.; Pietsch, M. omega-Phthalimidoalkyl aryl ureas as potent and selective inhibitors of cholesterol esterase (2018), ChemMedChem, 13, 1833-1847 .
[Su 2016] Su, J.; Wang, H.; Ma, C.; Liu, C.; Gao, C.; Nie, R.; Tanver Rahman, M.R. Hypocholesterolaemic mechanism of bitter melon aqueous extracts via inhibition of pancreatic cholesterol esterase and reduction of cholesterol micellar solubility (2016), Int. J. Food Sci. Nutr., 67, 20-28 .
[Singh 2018] Singh, J.V.; Kaur, A.; Bhagat, K.; Gupta, M.K.; Singh, M.; Singh, H.; Bedi, P.M.S. 5,6-Benzoflavones as cholesterol esterase inhibitors synthesis, biological evaluation and docking studies (2018), MedChemComm, 9, 490-502 .